# CEBPB (CCAAT enhancer binding protein beta) (part 1 of 2)

Organism: Homo sapiens
Source: OmniPath curated transcription factor targets

Targets, with the resources that list them (749):
- AARS1: ENCODE-proximal
- ABCA6: ENCODE-distal
- ABCB1: CollecTRI, DoRothEA, ExTRI, IntAct, RegNetwork, SIGNOR, TFactS, TRED, TRRUST; PMID 15044620, 7961962, 9040943, 9712708
- ABCB4: ENCODE-distal
- ABCC11: KEGG
- ABCC3: CollecTRI, DoRothEA, ENCODE-proximal, ExTRI, ReMap; PMID 17196161
- ABCF2: ENCODE-proximal
- ABHD16A: ENCODE-proximal
- ABLIM2: ENCODE-proximal
- ABT1: ENCODE-proximal
- ACAP1 (ArfGAP with coiled-coil, ankyrin repeat and PH domains 1): ENCODE-distal
- ACAP3: ENCODE-proximal
- ACD: ENCODE-proximal
- ACE: ENCODE-distal
- ACSM3: ENCODE-distal
- ADAM9: ENCODE-proximal
- ADAMTS3: ENCODE-distal
- ADAMTSL1: DoRothEA, ENCODE-distal, ReMap
- ADGRE1: ENCODE-distal
- ADH1B: CollecTRI, DoRothEA, ENCODE-distal, ExTRI, TFactS; PMID 1620113
- ADH6: DoRothEA, ENCODE-distal, RegNetwork, TRED
- ADM: CollecTRI, DoRothEA, DoRothEA-A, ENCODE-distal, ExTRI, GEREDB, RegNetwork, SIGNOR, TRED, TRRUST; PMID 12630823, 9480831
- AFMID: ENCODE-distal
- AFP: CollecTRI, DoRothEA, ENCODE-distal, ExTRI, GEREDB, RegNetwork, TRED; PMID 1377818, 7518671, 7549116
- AGBL5: ENCODE-proximal
- AGFG2 (ArfGAP with FG repeats 2): ENCODE-distal
- AGT: ENCODE-distal
- AHSG: ENCODE-distal
- AIFM3: ENCODE-distal
- AIG1: ENCODE-distal
- AKAP14: ENCODE-distal
- AKR1C1: DoRothEA, ENCODE-distal, RegNetwork, TRED
- AKR1C3: ENCODE-distal
- AKTIP: ENCODE-proximal
- ALB: CollecTRI, DoRothEA, ENCODE-distal, ExTRI, RegNetwork, TRED, TRRUST; PMID 10542249, 1487491, 16608438, 1840554, 19932685, 20529675, 8040336, 8703043
- ALDH1A2: DoRothEA, ENCODE-distal, ReMap
- ALDOC: ENCODE-distal
- ALG3: ENCODE-proximal
- ALOX5AP (arachidonate 5-lipoxygenase activating protein): CollecTRI, DoRothEA, HTRI, HTRIdb; PMID 12571239
- AMACR: DoRothEA, ORegAnno; PMID 15755877
- AMDHD1: ENCODE-distal
- AMPD3 (adenosine monophosphate deaminase 3): DoRothEA, ENCODE-distal, ReMap
- ANG: ENCODE-distal, ENCODE-proximal
- ANKRD30BL: ENCODE-proximal
- ANLN: ENCODE-proximal
- ANO3: ENCODE-distal
- AOC3: ENCODE-distal
- APC2: ENCODE-distal
- APH1A: ENCODE-distal
- APLF: ENCODE-proximal
- APOB: CollecTRI, ENCODE-proximal, ExTRI; PMID 11244563
- APOC3: ENCODE-proximal
- APOH: ENCODE-distal
- ARHGAP24: DoRothEA, ENCODE-proximal, ReMap
- ARHGAP45: ENCODE-distal
- ARHGEF10L: DoRothEA, ENCODE-distal, ReMap
- ARL4A (ARF like GTPase 4A): ENCODE-distal
- ARMC6: ENCODE-proximal
- ARNT: ENCODE-proximal
- ASH2L: ENCODE-distal
- ASL: ENCODE-distal
- ASNS: CollecTRI, DoRothEA, DoRothEA-A, ExTRI, HTRI, HTRIdb, NTNU.Curated, TRRUST; PMID 15385533, 18840095
- ASNSD1: ENCODE-proximal
- ASPSCR1: ENCODE-distal
- ATF3: CollecTRI, DoRothEA, ENCODE-proximal, ExTRI, FANTOM4, NTNU.Curated; PMID 16989641
- ATF7IP: KEGG
- ATG7: ENCODE-proximal
- ATP5MC2: ENCODE-proximal
- ATP8B1: DoRothEA, ENCODE-distal, ReMap
- AURKA: ENCODE-proximal
- AZI2: KEGG
- BATF: ENCODE-distal
- BCL2: CollecTRI, ENCODE-distal, ExTRI, GEREDB; PMID 12970736, 17043638, 19717648
- BCL2A1: CollecTRI, ENCODE-distal, ExTRI, GEREDB; PMID 12665576, 18512730, 19489038
- BCL2L1: CollecTRI, DoRothEA, DoRothEA-A, GEREDB, HTRI, HTRIdb, TRRUST; PMID 19043455
- BDP1: ENCODE-proximal
- BEST1: ENCODE-proximal
- BHLHE40: DoRothEA, ENCODE-proximal, ReMap
- BIRC6: ENCODE-distal
- BRCA1: ENCODE-distal, ENCODE-proximal
- BSCL2: ENCODE-distal
- BUB1: ENCODE-distal
- BUD31: ENCODE-proximal
- C18orf32: ENCODE-proximal
- C1QTNF3: PAZAR; PMID 15755877
- C2orf76: ENCODE-proximal
- C3: CollecTRI, ExTRI, GEREDB, NTNU.Curated, SIGNOR; PMID 10594926, 18247123, 21308746, 22171262, 25617152
- C4orf33: ENCODE-proximal
- C4orf46: ENCODE-proximal
- CA5A: ENCODE-distal
- CAMKMT: ENCODE-proximal
- CARD6: ENCODE-distal
- CASP9 (caspase 9): ENCODE-proximal
- CASS4: ENCODE-proximal
- CBX4: ENCODE-proximal
- CCL1: CollecTRI, DoRothEA, HTRI, HTRIdb; PMID 16864713
- CCL20: CollecTRI, CytReg, ENCODE-proximal, ExTRI, KEGG; PMID 22911498
- CCL22: ENCODE-distal
- CCL3: CollecTRI, CytReg, DoRothEA, ENCODE-distal, ExTRI, GEREDB, IntAct; PMID 19109189, 20702408, 24038085, 9885903
- CCL3L3: ENCODE-distal
- CCL4: CollecTRI, CytReg, ENCODE-distal; PMID 19109189, 20702408, 24038085
- CCL4L2: ENCODE-distal
- CCL5 (C-C motif chemokine ligand 5): CollecTRI, CytReg, DoRothEA, ENCODE-distal, GEREDB, RegNetwork, TRED; PMID 11413310, 11937564, 12388374, 16239564
- CCL7 (C-C motif chemokine ligand 7): KEGG
- CCNB1IP1: ENCODE-distal
- CCND3: CollecTRI, ENCODE-proximal, ExTRI; PMID 14730697
- CCNK: ENCODE-proximal
- CCR7: ENCODE-distal
- CD226: ENCODE-distal
- CD34: ENCODE-distal
- CD7: ENCODE-distal
- CD70: ENCODE-distal
- CDC14A: ENCODE-distal
- CDC42BPA: DoRothEA, ENCODE-distal, ReMap
- CDC42SE1 (CDC42 small effector 1): ENCODE-proximal
- CDC7: ENCODE-proximal
- CDKN1A: ARACNe-GTEx, CollecTRI, DoRothEA, ExTRI, TRRUST; PMID 10982390, 15041706, 15466360
- CDS2: ENCODE-distal, ENCODE-proximal
- CEACAM1: ENCODE-distal
- CEBPB: CollecTRI, ENCODE-proximal, ExTRI, NTNU.Curated; PMID 10542314, 21982742
- CEMIP (cell migration inducing hyaluronidase 1): ENCODE-distal
- CES1: ENCODE-proximal
- CHCHD5 (coiled-coil-helix-coiled-coil-helix domain containing 5): ENCODE-proximal
- CHFR: ENCODE-distal
- CHL1: ENCODE-distal
- CHMP4A: ENCODE-proximal
- CHPT1: ENCODE-proximal
- CHST10: ENCODE-distal
- CISD1: ENCODE-proximal
- CLASP2: ENCODE-distal
- CLDN11: ENCODE-distal
- CLEC17A: ENCODE-distal
- CLGN: ENCODE-proximal, KEGG
- CLPB: ENCODE-proximal
- CLTC (clathrin heavy chain): ENCODE-distal
- CNOT1: ENCODE-distal
- CNST: ENCODE-distal
- COL4A2: ENCODE-distal
- COQ10B (coenzyme Q10B): ENCODE-proximal
- COQ5: ENCODE-proximal
- COTL1: ENCODE-proximal
- COX18 (cytochrome c oxidase assembly factor COX18): ENCODE-proximal
- CPED1: ENCODE-distal
- CPN2: ENCODE-distal
- CR2: CollecTRI, DoRothEA, ExTRI, TRRUST; PMID 19487031
- CRCT1: ENCODE-distal
- CRP: CollecTRI, DoRothEA, DoRothEA-A, ExTRI, HTRI, HTRIdb, NTNU.Curated, TRRUST; PMID 10880233, 11035101, 11160296, 12393563, 12667216, 14522018, 16116232, 17335903 and 5 more
- CSAG1: ENCODE-distal
- CSF3R (colony stimulating factor 3 receptor): CollecTRI, DoRothEA, ENCODE-proximal, GEREDB, RegNetwork, TRED, TRRUST; PMID 10453008, 20659895
- CSH1: CollecTRI, DoRothEA, ExTRI, TRRUST; PMID 10855690, 7818522
- CSH2: CollecTRI, DoRothEA, DoRothEA-A, HTRI, HTRIdb, TRRUST; PMID 10855690
- CSRP1: CollecTRI, DoRothEA, DoRothEA-A, RegNetwork, SIGNOR, TRED, TRRUST; PMID 14522018
- CSTF1: ENCODE-proximal
- CTAG2: ENCODE-distal
- CTCFL: ENCODE-distal
- CTSH: ENCODE-distal
- CTSS (cathepsin S): ENCODE-distal
- CTXN1: ENCODE-distal
- CUEDC1: DoRothEA, ENCODE-proximal, JASPAR, ReMap
- CUL2: ENCODE-proximal
- CXCL16: ENCODE-distal
- CXCL2: ENCODE-proximal
- CXCL6: KEGG
- CXCL8: CollecTRI, CytReg, DoRothEA, DoRothEA-A, ExTRI, GEREDB, HTRI, HTRIdb, IntAct, KEGG, RegNetwork, TRED, TRRUST; PMID 10462040, 10775602, 11120852, 11390611, 11991987, 12707271, 12748173, 14645117 and 31 more
- CXCR4: CollecTRI, ENCODE-distal, ExTRI, NTNU.Curated; PMID 23966000
- CYP19A1: CollecTRI, DoRothEA, DoRothEA-A, ExTRI, GEREDB, HTRI, HTRIdb, JASPAR, RegNetwork, TRED, TRRUST; PMID 11994385, 12520731, 18182446, 19221050, 7626451, 7635140, 8603036, 9303532
- CYP3A4: CollecTRI, DoRothEA, ExTRI, HTRI, HTRIdb; PMID 15778453
- CYSLTR1: ENCODE-distal
- CYTIP: ENCODE-distal
- DAB2 (DAB adaptor protein 2): ENCODE-distal
- DAPK1: CollecTRI, DoRothEA, ExTRI, GEREDB, TRRUST; PMID 18250155, 19521987, 24217921
- DBI: ENCODE-proximal
- DBT: ENCODE-distal
- DCAF11: ENCODE-proximal
- DCN: ENCODE-distal
- DCUN1D3: ENCODE-proximal
- DDIT3: CollecTRI, DoRothEA, ENCODE-proximal, ExTRI, NTNU.Curated, TRRUST; PMID 10085237, 16757577, 8051100, 8662954
- DDRGK1: ENCODE-proximal
- DDX27: ENCODE-proximal
- DGKI: DoRothEA, ENCODE-distal, ReMap
- DLK1: ENCODE-distal
- DLX1: ENCODE-proximal
- DNAJC30: ENCODE-distal
- DOCK10: DoRothEA, ENCODE-distal, ReMap
- DPEP1: ENCODE-distal
- DRAM1: ENCODE-proximal
- DSCR4: ENCODE-distal
- DSCR8: ENCODE-distal
- DUSP1: ARACNe-GTEx, CollecTRI, DoRothEA, ENCODE-proximal, ExTRI, HTRI, HTRIdb, NTNU.Curated; PMID 18682532, 18761321
- DUSP9: ENCODE-distal
- DYNC1H1: ENCODE-distal
- E2F2: ENCODE-proximal
- E4F1: ENCODE-proximal
- EAF2 (ELL associated factor 2): ENCODE-distal
- EBI3: ENCODE-distal
- ECE2: ENCODE-proximal
- EEF1AKMT1: ENCODE-proximal
- EEIG1: ENCODE-proximal
- EGLN3: DoRothEA, ENCODE-distal, ReMap
- EID1: ENCODE-proximal
- EIF1: ENCODE-proximal
- EIF2S2: ENCODE-proximal
- ELOVL2: ENCODE-distal
- EMSY: ENCODE-distal
- ENPP2: DoRothEA, ENCODE-distal, ReMap
- EOLA2: ENCODE-distal
- EPB41: ENCODE-distal
- EPB41L2: DoRothEA, ENCODE-distal, ReMap
- EPO: ENCODE-distal
- EPS8L2: ENCODE-distal
- ERBB3: ENCODE-distal
- ERI1 (exoribonuclease 1): ENCODE-proximal
- ESCO1: ENCODE-proximal
- ESM1: ENCODE-distal
- ETF1: ENCODE-proximal
- ETFB: ENCODE-distal
- ETFDH: ENCODE-proximal
- EXOC6B: DoRothEA, ENCODE-proximal, ReMap
- F8: CollecTRI, DoRothEA, RegNetwork, TRED, TRRUST; PMID 10959692
- FABP1: ENCODE-distal
- FABP3 (fatty acid binding protein 3): ENCODE-distal
- FADS1: ENCODE-proximal
- FADS3: ENCODE-distal
- FASLG (Fas ligand): CollecTRI, DoRothEA, DoRothEA-A, HTRI, HTRIdb, JASPAR, ORegAnno, PAZAR, TRRUST; PMID 12496392
- FAXDC2: ENCODE-distal
- FBXL15: ENCODE-distal
- FBXO31 (F-box protein 31): ENCODE-proximal
- FCER2: ENCODE-distal
- FDFT1: ENCODE-distal
- FGF21: ENCODE-distal
- FGFR2: CollecTRI, ENCODE-distal, GEREDB; PMID 18462018
- FGL1: ENCODE-distal
- FLG: ENCODE-distal
- FLOT1: ENCODE-proximal
- FMO3: CollecTRI, DoRothEA, ExTRI, HTRI, HTRIdb; PMID 18555208
- FMO5: ENCODE-distal
- FN1 (fibronectin 1): ENCODE-distal
- FNBP1: ENCODE-distal
- FNBP4: ENCODE-proximal
- FOXA2: ENCODE-distal
- FOXF1: DoRothEA, ENCODE-distal, FANTOM4; PMID 16144835
- FREM1: ENCODE-distal
- FREM2: ENCODE-distal
- FURIN: ARACNe-GTEx, CollecTRI, DoRothEA, RegNetwork, TRED, TRRUST; PMID 8132667
- FUT8: ENCODE-distal
- FXYD1: ENCODE-distal
- FYB1: ENCODE-distal
- FZD2: ENCODE-distal
- G6PC1 (glucose-6-phosphatase catalytic subunit 1): CollecTRI, ENCODE-distal, ExTRI; PMID 15388792
- GADD45G: CollecTRI, DoRothEA, RegNetwork, TRED, TRRUST; PMID 11012671
- GDF15: CollecTRI, DoRothEA, ExTRI, SIGNOR, TRRUST; PMID 20110283, 24086573
- GFER: CollecTRI, DoRothEA, DoRothEA-A, HTRI, HTRIdb, SIGNOR, TRRUST; PMID 20382118, 20690902
- GGTLC2: ENCODE-distal
- GJA4: ENCODE-distal
- GLTPD2: ENCODE-distal
- GMCL1: ENCODE-proximal
- GNLY: CollecTRI, DoRothEA, ExTRI, GEREDB, TRRUST; PMID 12460196, 15606802
- GOLT1A: ENCODE-proximal
- GOT1: CollecTRI, ENCODE-proximal, SIGNOR; PMID 8454627
- GPATCH11 (G-patch domain containing 11): ENCODE-proximal
- GPCPD1: ENCODE-distal
- GPR132: ENCODE-distal
- GPR153: ENCODE-proximal
- GPRC5C: ENCODE-distal
- GPX2: ENCODE-distal
- GRHL3: ENCODE-distal
- GSC: ENCODE-distal
- GSDMB (gasdermin B): ENCODE-distal
- GTF2H2: ENCODE-distal
- GTPBP2: ENCODE-distal
- GTSF1: ENCODE-distal
- GZF1 (GDNF inducible zinc finger protein 1): ENCODE-proximal
- H1-1 (H1.1 linker histone, cluster member): ENCODE-distal
- H1-3: ENCODE-distal
- H1-6: ENCODE-distal
- H2AC1: ENCODE-distal
- H2AC17: ENCODE-proximal
- H2AC6 (H2A clustered histone 6): ENCODE-distal
- H2AC8: ENCODE-distal
- H2BC11: ENCODE-proximal
- H2BC5: ENCODE-distal
- H2BC6: ENCODE-distal
- H3C3: ENCODE-distal
- H4C9: ENCODE-distal, ENCODE-proximal
- HBB: CollecTRI, DoRothEA, ExTRI, TRRUST; PMID 15833715
- HCFC1: ENCODE-distal
- HCLS1: ENCODE-distal
- HDAC11: ENCODE-proximal
- HDLBP: ENCODE-proximal
- HEATR5B: ENCODE-proximal
- HECW2: DoRothEA, ENCODE-distal, ReMap
- HEMGN: ENCODE-distal
- HEPACAM: ENCODE-distal
- HEPH: ENCODE-distal
- HERPUD1: ENCODE-proximal
- HIPK3 (homeodomain interacting protein kinase 3): ENCODE-proximal
- HLF: ENCODE-distal
- HMOX1: ENCODE-proximal
- HMSD: ENCODE-distal
- HNMT: ENCODE-distal
- HNRNPA3: ENCODE-distal
- HNRNPF: ENCODE-proximal
- HNRNPH1: ENCODE-proximal
- HNRNPR: ENCODE-distal
- HOXA3: ENCODE-distal
- HOXA4: ENCODE-distal
- HOXB9: ENCODE-distal
- HOXD1: ENCODE-distal
- HP: CollecTRI, DoRothEA, ExTRI, RegNetwork, TFactS, TRED, TRRUST; PMID 10445852, 11027530, 11316061, 11331273, 14661730, 16172914, 20155810, 21917825
- HPN: ENCODE-distal
- HSD11B1: CollecTRI, DoRothEA, ExTRI, SIGNOR, TFactS; PMID 10906322, 18617597, 19088256, 19806478, 22662254, 23241228, 24243637
- HSD17B11: ENCODE-proximal
- HSD17B2: ENCODE-distal
- HSD17B8: CollecTRI, DoRothEA, ExTRI, GEREDB, HTRI, HTRIdb; PMID 17583490, 18852215, 20638476
- HSF1: CollecTRI, DoRothEA, ExTRI, TRRUST; PMID 11801594
- HSH2D: ENCODE-distal
- HSPA9: CollecTRI, ENCODE-proximal, ExTRI; PMID 21737519
- HVCN1: ENCODE-distal
- IARS1: ENCODE-proximal
- ICAM2: ENCODE-distal
- ICAM4: ENCODE-distal
- ICAM5: ENCODE-distal
- ID1: ENCODE-proximal
- IFT122: ENCODE-proximal
- IGSF1: ENCODE-distal
- IKZF3: ENCODE-distal
- IL10 (interleukin 10): CollecTRI, CytReg, DoRothEA, ExTRI, GEREDB, RegNetwork, SIGNOR, TRED, TRRUST; PMID 12493739, 12847250, 16413748, 17525287, 24715531
- IL13: CollecTRI, CytReg, DoRothEA, TRRUST; PMID 22981205
- IL13RA2: ENCODE-distal
- IL16: ENCODE-distal
- IL1B: CollecTRI, CytReg, DoRothEA, ExTRI, RegNetwork, TRED, TRRUST; PMID 10383163, 10464291, 10801783, 10838190, 10841183, 10956548, 11035101, 11278846 and 21 more
- IL1RN: CollecTRI, ENCODE-distal, GEREDB; PMID 11342635
- IL24: CollecTRI, CytReg, DoRothEA, RegNetwork, TRED, TRRUST; PMID 10942517
- IL2RG: ENCODE-distal
- IL3: CollecTRI, DoRothEA, ExTRI, RegNetwork, TRED, TRRUST; PMID 10453008, 12574125
- IL4: CollecTRI, CytReg, DoRothEA, ExTRI, RegNetwork, TRED, TRRUST; PMID 11009091, 12516545, 15048722, 15922518, 16585579, 19915002, 23913966, 7594540 and 2 more
- IL5: CollecTRI, DoRothEA, ExTRI, NTNU.Curated, RegNetwork, TRED, TRRUST; PMID 10453008, 11745390, 16922677
- IL6: CollecTRI, CytReg, DoRothEA, ExTRI, HOCOMOCO, JASPAR, KEGG, KEGG-MEDICUS, NTNU.Curated, RegNetwork, TRED, TRRUST; PMID 10435001, 10748205, 10816606, 10903137, 11004486, 11035101, 11114305, 11120852 and 62 more
- IL6R: ENCODE-proximal
- INHBE: ENCODE-proximal
- INSIG1: ENCODE-distal
- INSIG2: ENCODE-distal
- INSR: CollecTRI, DoRothEA, ExTRI, RegNetwork, TRED, TRRUST; PMID 12665574, 18310298, 8288055
- IRF4: CollecTRI, DoRothEA, ENCODE-distal, TRRUST; PMID 19717648
- IRF8: ENCODE-distal
- ISG20: ENCODE-proximal
- ISM2: ENCODE-distal
- ITGA5: CollecTRI, ENCODE-distal, ExTRI; PMID 17596295
